Organism: Homo sapiens

Regulation collected from pathway and interaction resources:
- Signalling regulators without a cited paper, each acts on [this gene product]: BCKDK [PhosphoPoint]
- Signalling regulators without a cited paper, each activates [this gene product]: UBB [Cui2007, Wang]
- AR (Androgen receptor) regulates transcription of [this gene product] [HTRIdb; PMID 20610535]
- Binding partners, no direction known: DLD [Cui2007, HINT, Wang; PMID 21543315, 33961781]; ETV4 [Cui2007, Wang]; HIF1A [Cui2007, Wang]; MDM2 [Cui2007, Wang]; TNFRSF1B [HINT, IntAct, SPIKE; PMID 14743216, 33961781, 17145710]; TP53 [Cui2007, Wang]

Intercellular roles and location: intracellular
NetPath pathways: Androgen receptor (AR)

Target: DBT
Identifier: P11182
Protein name: Lipoamide acyltransferase component of branched-chain alpha-keto acid dehydrogenase complex, mitochondrial